EC 3.4.22.1: cathepsin B (BRENDA) (part 5 of 17)
Reaction: Hydrolysis of proteins with broad specificity for peptide bonds. Preferentially cleaves -Arg-Arg-/- bonds in small molecule substrates (thus differing from cathepsin L). In addition to being an endopeptidase, shows peptidyl-dipeptidase activity, liberating C-terminal dipeptides
Inhibitors (-) in Homo sapiens: human cystatin A [Beckham 2009]; Human cystatin C [Beckham 2009]; no inhibition by human cystatin B [Beckham 2009]; sheep cystatin B [Beckham 2009]; cystatin C [Kolwijck 2010b]; CA-074-Me (i.e. [L-3-trans-(propylcarbamoyl)oxirane-2-carbonyl]-L-isoleucyl-L-proline methyl ester) [Duncan 2009]; CID 11834381 [Zhou 2010]; CID 11834389 [Zhou 2010]; CID 11834392 [Zhou 2010]; CID 1506381 [Zhou 2010]; CID 2212050 [Zhou 2010]; CID 286532 [Zhou 2010]; CID 2998380 [Zhou 2010]; CID 3236798 [Zhou 2010]; CID 3240114 [Zhou 2010]; CID 3241895 [Zhou 2010]; CID 3243025 [Zhou 2010]; CID 3243128 [Zhou 2010]; CID 3243168 [Zhou 2010]; CID 3250046 [Zhou 2010]; CID 3685806 [Zhou 2010]; CID 5293426 [Zhou 2010]; CID 573353 [Zhou 2010]; CID 646525 [Zhou 2010]; CID 646749 [Zhou 2010]; CID 647599 [Zhou 2010]; CID 648315 [Zhou 2010]; CID 651936 [Zhou 2010]; CID 653316 [Zhou 2010]; CID 653862 [Zhou 2010]; CID 654815 [Zhou 2010]; CID 655490 [Zhou 2010]; CID 658111 [Zhou 2010]; CID 658152 [Zhou 2010]; CID 658724 [Zhou 2010]; CID 658964 [Zhou 2010]; CID 660829 [Zhou 2010]; CID 665480 [Zhou 2010]; CID 714967 [Zhou 2010]; CID 794694 [Zhou 2010]; CID 971438 [Zhou 2010]; continuous and binary quantitative structure-activity relationship, QSAR, models to classify cathepsin B inhibition activities of small molecules, high throughput screening, detailed overview [Zhou 2010]; inhibition of cathepsin B increases cell viability in the presence of imatinib [Puissant 2010]; CA-074-Me (in vivo inhibition) [Joy 2010]; iodoacetic acid (complete inhibition at 1 mM) [Gole 2009]; 7-epiclusianone (a prenylated benzophenone isolated from pericarp hexane extract of dried fruits of Rheedia brasiliensis) [Murata 2010]; doxorubicin [Murata 2010]; garciniaphenone (a prenylated benzophenone isolated from pericarp hexane extract of dried fruits of Rheedia brasiliensis) [Murata 2010]; CA074Me (cathepsin B specific inhibitor) [Bien 2010]; canecystatin-1 [Valadares 2010]; canecystatin-4 [Valadares 2010]; not inhibited by oryzacystatin-1 N-terminal deletion, reverse mutant 1 (T30I), reverse mutant 2 (Q97L), and reverse mutant 3 (T30I, Q97L) [Valadares 2010]; oryzacystatin-1 [Valadares 2010]; oryzacystatin-1 clone A10 [Valadares 2010]; CA-074 (cathepsin B inhibitor III, i.e. [L-3-trans-(propylcarbamoyl)oxirane-2-carbonyl]-L-isoleucyl-L-proline) [Asai 2011]; CA-074Me (cathepsin B specific inhibitor, cathepsin B inhibitor IV, i.e. [L-3-trans-(propylcarbamoyl)oxirane-2-carbonyl]-L-isoleucyl-L-proline methyl ester) [Asai 2011]
Inhibitors (-) in Homo sapiens: E-64d (i.e. (L-3-trans-ethoxycarbonyloxirane-2-carbonyl)-L-leucine(3-methylbutyl)amide) [Asai 2011]; 2-(3-chloro-4-fluorophenyl)-1,2-thiazol-3(2H)-one [Wisastra 2011]; 2-pentyl-1,2-thiazol-3(2H)-one [Wisastra 2011]; 2-phenylisothiazol-3(2H)-one [Wisastra 2011]; 5-chloro-2-(2-chloro-4,5-dimethoxyphenethyl)isothiazol-3(2H)-one [Wisastra 2011]; 5-chloro-2-(3-chloro-4-fluorophenyl)-1,2-thiazol-3(2H)-one [Wisastra 2011]; 5-chloro-2-pentyl-1,2-thiazol-3(2H)-one [Wisastra 2011]; 5-chloro-2-phenylisothiazol-3(2H)-one [Wisastra 2011]; ethyl 3-(5-chloro-3-oxo-1,2-thiazol-2(3H)-yl)propanoate [Wisastra 2011]; methyl 3-(4,5-dichloro-3-oxo-1,2-thiazol-2(3H)-yl)propanoate [Wisastra 2011]; methyl 3-(5-chloro-3-oxo-1,2-thiazol-2(3H)-yl)propanoate [Wisastra 2011]; methyl 3-(5-chloro-4-methyl-3-oxo-1,2-thiazol-2(3H)-yl)propanoate [Wisastra 2011]; methyl 4-(5-chloro-3-oxo-1,2-thiazol-2(3H)-yl)butanoate [Wisastra 2011]; methyl 6-(3-(propyldisulfanyl)acrylamido)hexanoate [Wisastra 2011]; N-phenyl-3-(propyldisulfanyl)-3-chloro-acrylamide [Wisastra 2011]; N-phenyl-3-(propyldisulfanyl)acrylamide [Wisastra 2011]; L-3-trans-propylcarbamoyloxirane-2-carbonyl-L-isoleucyl-proline [Gogiel 2012]; L-3-trans-(propylcarbamoyl)oxirane-2-carbonyl-L-isoleucyl-L-proline methyl ester (activity of caspase 3 is significantly reduced in Dengue virus-infected HepG2 cells treated with cathepsin B or S inhibitor. Treatment with cathepsin B inhibitor also reduces the activity of caspase 9) [Morchang 2013]; (1R,2S)-2-([(8-hydroxy-5-nitroquinolin-7-yl)methyl]amino)cyclohexane-1-carboxylic acid [Sosic 2013]; (benzyl[(8-hydroxy-5-nitroquinolin-7-yl)methyl]amino)acetonitrile [Sosic 2013]; ([(8-hydroxy-5-nitroquinolin-7-yl)methyl](methyl)amino)acetonitrile [Sosic 2013]; ([(8-hydroxy-5-nitroquinolin-7-yl)methyl]amino)acetonitrile (best performing inhibitor is effective in cell-based in vitro models of tumor invasion, where it significantly abrogates invasion of MCF-10A neoT cells) [Sosic 2013]; 1-(4-nitronaphthalen-1-yl)pyrrolidine [Sosic 2013]; 2-bromo-4-nitronaphthalen-1-amine [Sosic 2013]; 4-(4-nitronaphthalen-1-yl)morpholine [Sosic 2013]; 4-nitronaphthalen-1-amine [Sosic 2013]; 4-nitronaphthalen-1-ol [Sosic 2013]; 5,7-dinitroquinolin-8-ol [Sosic 2013]; 5-nitro-7-((4-[(pyridin-3-yl)methyl]piperazin-1-yl)methyl)quinolin-8-ol [Sosic 2013]; 5-nitro-7-((4-[(pyridin-4-yl)methyl]piperazin-1-yl)methyl)quinolin-8-ol [Sosic 2013]; 5-nitro-N-[(pyridin-2-yl)methyl]quinolin-8-amine [Sosic 2013]
Inhibitors (-) in Homo sapiens: 7-([(2R)-2-methylpiperidin-1-yl]methyl)-5-nitroquinolin-8-ol [Sosic 2013]; 7-[(benzylamino)methyl]-5-nitroquinolin-8-ol [Sosic 2013]; 7-[(ethylamino)methyl]-5-nitroquinolin-8-ol [Sosic 2013]; 8-(4-methylpiperidin-1-yl)-5-nitroquinoline [Sosic 2013]; 8-(morpholin-4-yl)-5-nitroquinoline [Sosic 2013]; 8-hydroxy-5-nitroquinoline-7-carboxylic acid [Sosic 2013]; ethyl (1R,2S)-2-([(8-hydroxy-5-nitroquinolin-7-yl)methyl]amino)cyclohexane-1-carboxylate [Sosic 2013]; ethyl 1-(5-nitroquinolin-8-yl)piperidine-4-carboxylate [Sosic 2013]; ethyl 4-[(8-hydroxy-5-nitroquinolin-7-yl)methyl]piperazine-1-carboxylate [Sosic 2013]; N,N-dimethyl-1-(5-nitroquinolin-8-yl)piperidine-3-carboxamide [Sosic 2013]; N-benzyl-5-nitroquinolin-8-amine [Sosic 2013]; N-benzyl-N-methyl-5-nitroquinolin-8-amine [Sosic 2013]; (5S)-5-([N-[(benzyloxy)carbonyl]-L-phenylalanyl]amino)-7-[(2,6-dimethylbenzoyl)oxy]-6-oxoheptan-1-aminium trifluoroacetate [Edem 2014]; (5S)-5-([N-[(benzyloxy)carbonyl]-L-phenylalany]amino)-6-oxo-7-[(2,4,6-trimethylbenzoyl)oxy]heptan-1-aminium trifluoroacetate [Edem 2014]; (S)-18-[(S)-2-([(benzyloxy)carbonyl]amino)-3-phenylpropanamido]-1-(4-iodo-1H-1,2,3-triazol-1-yl)-12,19-dioxo-3,6,9-trioxa-13-azaicosan-20-yl 2,4,6-trimethylbenzoate [Edem 2014]; (S)-20-[(S)-2-([(benzyloxy)carbonyl]amino)-3-phenylpropanamido]-1-(3-iodophenyl)-1,14,21-trioxo-5,8,11-trioxa-2,15-diazadocosan-22-yl 2,4,6-trimethylbenzoate [Edem 2014]; (S)-20-[(S)-2-([(benzyloxy)carbonyl]amino)-3-phenylpropanamido]-1-(4-iodophenyl)-1,14,21-trioxo-5,8,11-trioxa-2,15-diazadocosan-22-yl 2,4,6-trimethylbenzoate [Edem 2014]; (S)-3-[(S)-2-([(benzyloxy)carbonyl]amino)-3-phenylpropanamido]-7-(3-iodobenzamido)-2-oxoheptyl 2,4,6-trimethylbenzoate (pH 6, 37°C, ki/Ki (sec-1M-1): 630) [Edem 2014]; (S)-3-[(S)-2-([(benzyloxy)carbonyl]amino)-3-phenylpropanamido]-7-[3-(3-iodophenyl)ureido]-2-oxoheptyl 2,4,6-trimethylbenzoate (pH 6, 37°C, ki/Ki (sec-1M-1): 0.013) [Edem 2014]; (S)-3-[(S)-2-([(benzyloxy)carbonyl]amino)-3-phenylpropanamido]-7-[3-(4-iodophenyl)ureido]-2-oxoheptyl 2,4,6-trimethylbenzoate (pH 6, 37°C, ki/Ki (sec-1M-1): 0.0035) [Edem 2014]; (S)-3-[(S)-2-([(benzyloxy)carbonyl]amino)-3-phenylpropanamido]-7-[6-(3-iodobenzamido)hexanamido]-2-oxoheptyl 2,4,6-trimethylbenzoate (pH 6, 37°C, ki/Ki (sec-1M-1): 280) [Edem 2014]; (S)-3-[(S)-2-([(benzyloxy)carbonyl]amino)-3-phenylpropanamido]-7-[6-(4-iodo-1H-1,2,3-triazol-1-yl)hexanamido]-2-oxoheptyl 2,4,6-trimethylbenzoate [Edem 2014]; (S)-3-[(S)-2-([(benzyloxy)carbonyl]amino)-3-phenylpropanamido]-7-[6-(4-iodobenzamido)hexanamido]-2-oxoheptyl 2,4,6-trimethylbenzoate (pH 6, 37°C, ki/Ki (sec-1M-1): 310) [Edem 2014]
Inhibitors (-) in Homo sapiens: (S)-3-[(S)-2-[(benzyloxycarbonyl)amino]-3-phenylpropanamido]-7-(6-[3-(3-iodophenyl)ureido]hexanamido)-2-oxoheptyl 2,4,6-trimethylbenzoate [Edem 2014]; (S)-3-[(S)-2-[(benzyloxycarbonyl)amino]-3-phenylpropanamido]-7-(6-[3-(4-iodophenyl)ureido]hexanamido)-2-oxoheptyl 2,4,6-trimethylbenzoate [Edem 2014]; N-alpha-[(benzyloxy)carbonyl]-N-[(3S)-1-[(2,6-dimethylbenzoyl)oxy]-7-[(6-[(2Z)-2-[(2E,4E)-5-(1-ethyl-3,3-dimethyl-5-sulfo-3H-indolium-2-yl)penta-2,4-dien-1-ylidene]-3,3-dimethyl-5-sulfo-2,3-dihydro-1H-indol-1-yl]hexanoyl)amino]-2-oxoheptan-3-yl]-L-phenylalaninamide [Edem 2014]; CA074 (treatment of colorectal cancer cells cells with the cathepsin B inhibitor Ca074 leads to invasiveness of human CRC cells) [Bian 2015]; CA-074 [Zhang 2017]; E64d (substituting ethyl(methyl) sulfane for 2-methylbutane (R2) of E64d improves the inhibitory activity and selectivity for cathepsin B inhibition) [Zhang 2017]; ethyl (2S,3S)-3-(((S)-1-((3-fluorophenethyl)amino)-4-(methylthio)-1-oxobutan-2-yl)carbamoyl)oxirane-2-carboxylate [Zhang 2017]; ethyl (2S,3S)-3-(((S)-1-(hexylamino)-4-(methylthio)-1-oxobutan-2-yl)carbamoyl)oxirane-2-carboxylate [Zhang 2017]; ethyl (2S,3S)-3-(((S)-4-(methylthio)-1-oxo-1-((3-phenylpropyl)amino)butan-2-yl)carbamoyl)oxirane-2-carboxylate [Zhang 2017]; ethyl (2S,3S)-3-(((S)-4-(methylthio)-1-oxo-1-((4-phenylbutyl)-amino)butan-2-yl)carbamoyl)oxirane-2-carboxylate [Zhang 2017]; ethyl (2S,3S)-3-(((S)-4-(methylthio)-1-oxo-1-(pentan-3-ylamino)butan-2-yl)carbamoyl)oxirane-2-carboxylate [Zhang 2017]; CA-030 (and derivatives) [Schmitz 2019]; CA-074 (and derivatives) [Schmitz 2019]; 1,1'-[[3-(5-nitroquinolin-8-yl)furan-2,5-diyl]dibenzene-4,1-diyl]diethanone [Sosic 2018]; 1-[4-[3-(5-nitroquinolin-8-yl)furan-2-yl]phenyl]ethan-1-one [Sosic 2018]; 2-methyl-5-nitroquinolin-8-ol [Sosic 2018]; 4-methoxy-3-(3-methoxypropoxy)-1-(5-nitroquinolin-8-yl)pyridin-1-ium [Sosic 2018]; 8-hydroxy-5-nitroquinoline-2-carbonitrile [Sosic 2018]; N-(1-cyanocyclopropyl)-8-hydroxy-5-nitroquinoline-7-carboxamide [Sosic 2018]; N-(cyanomethyl)-5-nitroquinoline-8-carboxamide [Sosic 2018]; N-(cyanomethyl)-8-hydroxy-5,7-dinitroquinoline-2-carboxamide [Sosic 2018]; N-(cyanomethyl)-8-hydroxy-5-nitroquinoline-7-carboxamide [Sosic 2018]; N-benzyl-N-(cyanomethyl)-8-hydroxy-5,7-dinitroquinoline-2-carboxamide [Sosic 2018]; N-benzyl-N-(cyanomethyl)-8-hydroxy-5-nitroquinoline-2-carboxamide [Sosic 2018]; N-benzyl-N-(cyanomethyl)-8-hydroxy-5-nitroquinoline-7-carboxamide [Sosic 2018]
Inhibitors (-) in Homo sapiens: N-[[1-(1,3-benzothiazol-2-yl)piperidin-3-yl]methyl]-8-hydroxy-5-nitroquinoline-7-carboxamide [Sosic 2018]; N-[[1-(1,3-benzoxazol-2-yl)piperidin-3-yl]methyl]-8-hydroxy-5-nitroquinoline-7-carboxamide [Sosic 2018]; 3-(N-benzyloxycarbonylphenylalanylamido)-DL-1-fluoro-2-butanone (irreversible covalent inhibitor) [Mijanovic 2019]; ankyrin repeat protein (i.e. DARPin 8h6) [Mijanovic 2019]; benzyloxycarbonyl-L-phenylalanyl-L-phenylalanyl diazomethyl ketone (irreversible covalent inhibitor) [Mijanovic 2019]; benzyloxycarbonyl-phenylalanyl diazomethyl ketone (irreversible covalent inhibitor) [Mijanovic 2019]; Bz-Phe-Arg-CH2F (irreversible covalent inhibitor) [Mijanovic 2019]; CA-074 (i.-e. [L-3-trans-(propylcarbamoyl)oxirane-2-carbonyl]-L-isoleucyl-L-proline and its derivates, irreversible covalent inhibitor) [Mijanovic 2019]; E-64 (irreversible covalent inhibitor) [Mijanovic 2019]; E64d (i.e. loxistatin, irreversible covalent inhibitor) [Mijanovic 2019]; Miraziridine A (irreversible covalent inhibitor) [Mijanovic 2019]; concanamycin A is an indirect inhibitor by specific inhibiton of VATPase [Mijanovic 2019]; N-Acetyl-Leu-Leu-methional (reversible inhibitor) [Mijanovic 2019]; peptidyl cyclopropenone (reversible inhibitor) [Mijanovic 2019]; RNA interference oligonucleotide shRNA-CTSB2 (most efficient inhibition of cathepsin B at both mRNA and protein levels and results in suppressing endometrial cancer growth and development in vivo) [Mijanovic 2019]; myricetin [Ramalho 2015]; quercetin [Ramalho 2015]
Ki in Homo sapiens: 0.000029 mM for cystatin [Buttle 1988]; 0.24 mM for penetratin (pH 5.5) [Schaschke 2002]; 0.0000000011 mM for Z-Arg-Leu-His-Agly-Ile-Val-OMe [Wieczerzak 2005]; 0.0000000086 mM for Z-Arg-Leu-Phe-Agly-Val-Ala-OMe [Wieczerzak 2005]; 0.000000052 mM for Z-Arg-Nle-Val-Agly-Gly-Glu-OMe [Wieczerzak 2005]; 0.00000083 mM for Z-Arg-Gly-Pro-Agly-Gly-Glu-OMe [Wieczerzak 2005]; 0.000007 mM for Z-Arg-Leu-Val-Agly-Gly-Glu-OMe [Wieczerzak 2005]; 0.0000075 mM for Z-Arg-Leu-Val-Agly-Gly-Asp-OMe [Wieczerzak 2005]; 0.42 mM for di-(2-ethylhexyl)phthalate (wild type enzyme, in 0.4 M sodium potassium phosphate buffer (pH 6.0) containing 8 mM dithiothreitol and 4 mM EDTA, at 37°C) [Hoang 2008a]; 0.64 mM for dibutyl phthalate (wild type enzyme, in 0.4 M sodium potassium phosphate buffer (pH 6.0) containing 8 mM dithiothreitol and 4 mM EDTA, at 37°C) [Hoang 2008a]; 0.0000003 mM for chicken cystatin [Caglic 2009]; kinetic mechanism of inhibition by [2-[2-(2,4-dioxo-1,3-thiazolidin-3-yl)ethylamino]-2-oxoethyl] 2-(furan-2-carbonylamino) acetate [Schenker 2008]; 0.0048 mM for [2-[2-(2,4-dioxo-1,3-thiazolidin-3-yl)ethylamino]-2-oxoethyl] 2-(furan-2-carbonylamino) acetate (pH 4.5, 25°C, competitive versus carbobenzoxy-Arg-Arg-7-amido-4-methylcoumarin) [Schenker 2008]; 0.0067 mM for [2-[2-(2,4-dioxo-1,3-thiazolidin-3-yl)ethylamino]-2-oxoethyl] 2-(furan-2-carbonylamino) acetate (pH 4.5, 25°C, competitive versus ortho-aminobenzoyl-Gly-Ile-Val-Arg-Ala-Lys-Nepsilon-2,4-dinitrophenyl-OH) [Schenker 2008]; 0.0113 mM for [2-[2-(2,4-dioxo-1,3-thiazolidin-3-yl)ethylamino]-2-oxoethyl] 2-(furan-2-carbonylamino) acetate (pH 6.0, 25°C, competitive versus carbobenzoxy-Arg-Arg-7-amido-4-methylcoumarin) [Schenker 2008]; second-order inactivation rate constants for cathepsin B, overview [Cunha 2009]; 0.0127 mM for ammonium 1-trichloro-1,3,2-dioxatellurolane (pH 6.5, 25°C) [Cunha 2009]; 0.0302 mM for ammonium 1-tribromo-1,3,2-dioxatellurolane (pH 6.5, 25°C) [Cunha 2009]; 0.1675 mM for [N-benzyl-N,N-diethylethanaminium]2 hexachloro-lambda6-tellane (pH 6.5, 25°C) [Cunha 2009]; for (2S)-2-amino-N-[(1S)-2-(biphenyl-4-yl)-1-cyanoethyl]butanamide (value above 0.01) [Li 2009b]; 0.000064 mM for N2-(morpholin-4-ylcarbonyl)-N-[(1E,3S)-5-phenyl-1-(phenylsulfonyl)pent-1-en-3-yl]-L-leucinamide [Li 2009b]; 0.0011 mM for N-[(1E,3S)-5-phenyl-1-(phenylsulfonyl)pent-1-en-3-yl]-L-norvalinamide [Li 2009b]; 0.00000058 mM for canecystatin-4 (in 100 mM sodium acetate pH 5.5, 2.5 mM dithiothreitol, at 37°C) [Valadares 2010]
Ki in Homo sapiens: 0.0000112 mM for oryzacystatin-1 clone A10 (in 100 mM sodium acetate pH 5.5, 2.5 mM dithiothreitol, at 37°C) [Valadares 2010]; 0.0000785 mM for oryzacystatin-1 (in 100 mM sodium acetate pH 5.5, 2.5 mM dithiothreitol, at 37°C) [Valadares 2010]; 0.0000876 mM for canecystatin-1 (in 100 mM sodium acetate pH 5.5, 2.5 mM dithiothreitol, at 37°C) [Valadares 2010]; 0.005 mM for ([(8-hydroxy-5-nitroquinolin-7-yl)methyl]amino)acetonitrile (Ki-value (dissociation of the enzyme-substrate-inhibitor-complex), substrate: CBZ-Arg-Arg-4-methyl-7-coumarylamide (endopeptidase inhibition), pH 5, 37°C) [Sosic 2013]; 0.019 mM for (benzyl[(8-hydroxy-5-nitroquinolin-7-yl)methyl]amino)acetonitrile (Ki-value (dissociation of the enzyme-substrate-inhibitor-complex), substrate: CBZ-Arg-Arg-4-methyl-7-coumarylamide (endopeptidase inhibition), pH 5, 37°C) [Sosic 2013]; 0.024 mM for 8-(4-methylpiperidin-1-yl)-5-nitroquinoline (substrate: 2-aminobenzoyl-Gly-Ile-Val-Arg-Ala-Lys(Dnp)-OH (exopeptidase inhibition), pH 6, 37°C) [Sosic 2013]; 0.032 mM for 2-bromo-4-nitronaphthalen-1-amine (Ki-value (dissociation of the enzyme-substrate-inhibitor-complex), substrate: CBZ-Arg-Arg-4-methyl-7-coumarylamide (endopeptidase inhibition), pH 5, 37°C) [Sosic 2013]; 0.034 mM for 1-(4-nitronaphthalen-1-yl)pyrrolidine (substrate: 2-aminobenzoyl-Gly-Ile-Val-Arg-Ala-Lys(Dnp)-OH (exopeptidase inhibition), pH 6, 37°C) [Sosic 2013]; 0.038 mM for ethyl 1-(5-nitroquinolin-8-yl)piperidine-4-carboxylate (substrate: 2-aminobenzoyl-Gly-Ile-Val-Arg-Ala-Lys(Dnp)-OH (exopeptidase inhibition), pH 6, 37°C) [Sosic 2013]; 0.047 mM for 5-nitro-N-[(pyridin-2-yl)methyl]quinolin-8-amine (substrate: 2-aminobenzoyl-Gly-Ile-Val-Arg-Ala-Lys(Dnp)-OH (exopeptidase inhibition), pH 6, 37°C) [Sosic 2013]; 0.072 mM for 5,7-dinitroquinolin-8-ol (Ki-value (dissociation of the enzyme-substrate-inhibitor-complex), substrate: CBZ-Arg-Arg-4-methyl-7-coumarylamide (endopeptidase inhibition), pH 5, 37°C) [Sosic 2013]; 0.079 mM for (benzyl[(8-hydroxy-5-nitroquinolin-7-yl)methyl]amino)acetonitrile (substrate: 2-aminobenzoyl-Gly-Ile-Val-Arg-Ala-Lys(Dnp)-OH (exopeptidase inhibition), pH 6, 37°C) [Sosic 2013]; 0.085 mM for 4-(4-nitronaphthalen-1-yl)morpholine (substrate: 2-aminobenzoyl-Gly-Ile-Val-Arg-Ala-Lys(Dnp)-OH (exopeptidase inhibition), pH 6, 37°C) [Sosic 2013]; 0.105 mM for N,N-dimethyl-1-(5-nitroquinolin-8-yl)piperidine-3-carboxamide (substrate: 2-aminobenzoyl-Gly-Ile-Val-Arg-Ala-Lys(Dnp)-OH (exopeptidase inhibition), pH 6, 37°C) [Sosic 2013]
Ki in Homo sapiens: 0.107 mM for 5-nitro-N-[(pyridin-2-yl)methyl]quinolin-8-amine (substrate: CBZ-Arg-Arg-4-methyl-7-coumarylamide (endopeptidase inhibition), pH 5, 37°C) [Sosic 2013]; 0.117 mM for 8-hydroxy-5-nitroquinoline-7-carboxylic acid (Ki-value (dissociation of the enzyme-substrate-inhibitor-complex), substrate: CBZ-Arg-Arg-4-methyl-7-coumarylamide (endopeptidase inhibition), pH 5, 37°C) [Sosic 2013]; 0.117 mM for 7-[(ethylamino)methyl]-5-nitroquinolin-8-ol (substrate: CBZ-Arg-Arg-4-methyl-7-coumarylamide (endopeptidase inhibition), pH 5, 37°C) [Sosic 2013]; 0.126 mM for ([(8-hydroxy-5-nitroquinolin-7-yl)methyl](methyl)amino)acetonitrile (substrate: CBZ-Arg-Arg-4-methyl-7-coumarylamide (endopeptidase inhibition), pH 5, 37°C) [Sosic 2013]; 0.129 mM for ethyl 4-[(8-hydroxy-5-nitroquinolin-7-yl)methyl]piperazine-1-carboxylate (substrate: CBZ-Arg-Arg-4-methyl-7-coumarylamide (endopeptidase inhibition), pH 5, 37°C) [Sosic 2013]; 0.13 mM for ethyl (1R,2S)-2-([(8-hydroxy-5-nitroquinolin-7-yl)methyl]amino)cyclohexane-1-carboxylate (substrate: 2-aminobenzoyl-Gly-Ile-Val-Arg-Ala-Lys(Dnp)-OH (exopeptidase inhibition), pH 6, 37°C) [Sosic 2013]; 0.132 mM for ethyl (1R,2S)-2-([(8-hydroxy-5-nitroquinolin-7-yl)methyl]amino)cyclohexane-1-carboxylate (substrate: CBZ-Arg-Arg-4-methyl-7-coumarylamide (endopeptidase inhibition), pH 5, 37°C) [Sosic 2013]; 0.136 mM for 7-[(ethylamino)methyl]-5-nitroquinolin-8-ol (substrate: 2-aminobenzoyl-Gly-Ile-Val-Arg-Ala-Lys(Dnp)-OH (exopeptidase inhibition), pH 6, 37°C) [Sosic 2013]; 0.143 mM for 5-nitro-7-((4-[(pyridin-4-yl)methyl]piperazin-1-yl)methyl)quinolin-8-ol (substrate: CBZ-Arg-Arg-4-methyl-7-coumarylamide (endopeptidase inhibition), pH 5, 37°C) [Sosic 2013]; 0.146 mM for 5,7-dinitroquinolin-8-ol (substrate: 2-aminobenzoyl-Gly-Ile-Val-Arg-Ala-Lys(Dnp)-OH (exopeptidase inhibition), pH 6, 37°C) [Sosic 2013]; 0.147 mM for 4-nitronaphthalen-1-amine (substrate: 2-aminobenzoyl-Gly-Ile-Val-Arg-Ala-Lys(Dnp)-OH (exopeptidase inhibition), pH 6, 37°C) [Sosic 2013]; 0.154 mM for 7-[(benzylamino)methyl]-5-nitroquinolin-8-ol (substrate: 2-aminobenzoyl-Gly-Ile-Val-Arg-Ala-Lys(Dnp)-OH (exopeptidase inhibition), pH 6, 37°C) [Sosic 2013]; 0.155 mM for 8-(morpholin-4-yl)-5-nitroquinoline (substrate: 2-aminobenzoyl-Gly-Ile-Val-Arg-Ala-Lys(Dnp)-OH (exopeptidase inhibition), pH 6, 37°C) [Sosic 2013]; 0.155 mM for N,N-dimethyl-1-(5-nitroquinolin-8-yl)piperidine-3-carboxamide (substrate: CBZ-Arg-Arg-4-methyl-7-coumarylamide (endopeptidase inhibition), pH 5, 37°C) [Sosic 2013]
Ki in Homo sapiens: 0.156 mM for ethyl 4-[(8-hydroxy-5-nitroquinolin-7-yl)methyl]piperazine-1-carboxylate (substrate: 2-aminobenzoyl-Gly-Ile-Val-Arg-Ala-Lys(Dnp)-OH (exopeptidase inhibition), pH 6, 37°C) [Sosic 2013]; 0.162 mM for 5-nitro-7-((4-[(pyridin-4-yl)methyl]piperazin-1-yl)methyl)quinolin-8-ol (substrate: 2-aminobenzoyl-Gly-Ile-Val-Arg-Ala-Lys(Dnp)-OH (exopeptidase inhibition), pH 6, 37°C) [Sosic 2013]; 0.162 mM for ethyl 1-(5-nitroquinolin-8-yl)piperidine-4-carboxylate (substrate: CBZ-Arg-Arg-4-methyl-7-coumarylamide (endopeptidase inhibition), pH 5, 37°C) [Sosic 2013]; 0.17 mM for 1-(4-nitronaphthalen-1-yl)pyrrolidine (substrate: CBZ-Arg-Arg-4-methyl-7-coumarylamide (endopeptidase inhibition), pH 5, 37°C) [Sosic 2013]; 0.172 mM for ([(8-hydroxy-5-nitroquinolin-7-yl)methyl](methyl)amino)acetonitrile (substrate: 2-aminobenzoyl-Gly-Ile-Val-Arg-Ala-Lys(Dnp)-OH (exopeptidase inhibition), pH 6, 37°C) [Sosic 2013]; 0.18 mM for 8-(morpholin-4-yl)-5-nitroquinoline (substrate: CBZ-Arg-Arg-4-methyl-7-coumarylamide (endopeptidase inhibition), pH 5, 37°C) [Sosic 2013]; 0.181 mM for (1R,2S)-2-([(8-hydroxy-5-nitroquinolin-7-yl)methyl]amino)cyclohexane-1-carboxylic acid (substrate: CBZ-Arg-Arg-4-methyl-7-coumarylamide (endopeptidase inhibition), pH 5, 37°C) [Sosic 2013]; 0.196 mM for N-benzyl-N-methyl-5-nitroquinolin-8-amine (substrate: 2-aminobenzoyl-Gly-Ile-Val-Arg-Ala-Lys(Dnp)-OH (exopeptidase inhibition), pH 6, 37°C) [Sosic 2013]; 0.198 mM for 7-[(benzylamino)methyl]-5-nitroquinolin-8-ol (substrate: CBZ-Arg-Arg-4-methyl-7-coumarylamide (endopeptidase inhibition), pH 5, 37°C) [Sosic 2013]; 0.203 mM for 7-([(2R)-2-methylpiperidin-1-yl]methyl)-5-nitroquinolin-8-ol (substrate: CBZ-Arg-Arg-4-methyl-7-coumarylamide (endopeptidase inhibition), pH 5, 37°C) [Sosic 2013]; 0.207 mM for 8-(4-methylpiperidin-1-yl)-5-nitroquinoline (substrate: CBZ-Arg-Arg-4-methyl-7-coumarylamide (endopeptidase inhibition), pH 5, 37°C) [Sosic 2013]; 0.212 mM for 2-bromo-4-nitronaphthalen-1-amine (substrate: 2-aminobenzoyl-Gly-Ile-Val-Arg-Ala-Lys(Dnp)-OH (exopeptidase inhibition), pH 6, 37°C) [Sosic 2013]; 0.217 mM for 4-nitronaphthalen-1-amine (substrate: CBZ-Arg-Arg-4-methyl-7-coumarylamide (endopeptidase inhibition), pH 5, 37°C) [Sosic 2013]; 0.221 mM for 8-hydroxy-5-nitroquinoline-7-carboxylic acid (substrate: 2-aminobenzoyl-Gly-Ile-Val-Arg-Ala-Lys(Dnp)-OH (exopeptidase inhibition), pH 6, 37°C) [Sosic 2013]; 0.242 mM for N-benzyl-N-methyl-5-nitroquinolin-8-amine (substrate: CBZ-Arg-Arg-4-methyl-7-coumarylamide (endopeptidase inhibition), pH 5, 37°C) [Sosic 2013]
Ki in Homo sapiens: 0.243 mM for 7-([(2R)-2-methylpiperidin-1-yl]methyl)-5-nitroquinolin-8-ol (substrate: 2-aminobenzoyl-Gly-Ile-Val-Arg-Ala-Lys(Dnp)-OH (exopeptidase inhibition), pH 6, 37°C) [Sosic 2013]; 0.25 mM for (1R,2S)-2-([(8-hydroxy-5-nitroquinolin-7-yl)methyl]amino)cyclohexane-1-carboxylic acid (substrate: 2-aminobenzoyl-Gly-Ile-Val-Arg-Ala-Lys(Dnp)-OH (exopeptidase inhibition), pH 6, 37°C) [Sosic 2013]; 0.289 mM for 4-(4-nitronaphthalen-1-yl)morpholine (substrate: CBZ-Arg-Arg-4-methyl-7-coumarylamide (endopeptidase inhibition), pH 5, 37°C) [Sosic 2013]; 0.311 mM for 5-nitro-7-((4-[(pyridin-3-yl)methyl]piperazin-1-yl)methyl)quinolin-8-ol (substrate: CBZ-Arg-Arg-4-methyl-7-coumarylamide (endopeptidase inhibition), pH 5, 37°C) [Sosic 2013]; 0.349 mM for N-benzyl-5-nitroquinolin-8-amine (substrate: CBZ-Arg-Arg-4-methyl-7-coumarylamide (endopeptidase inhibition), pH 5, 37°C) [Sosic 2013]; 0.364 mM for 5-nitro-7-((4-[(pyridin-3-yl)methyl]piperazin-1-yl)methyl)quinolin-8-ol (substrate: 2-aminobenzoyl-Gly-Ile-Val-Arg-Ala-Lys(Dnp)-OH (exopeptidase inhibition), pH 6, 37°C) [Sosic 2013]; 0.364 mM for N-benzyl-5-nitroquinolin-8-amine (substrate: 2-aminobenzoyl-Gly-Ile-Val-Arg-Ala-Lys(Dnp)-OH (exopeptidase inhibition), pH 6, 37°C) [Sosic 2013]; 0.373 mM for 4-nitronaphthalen-1-ol (substrate: CBZ-Arg-Arg-4-methyl-7-coumarylamide (endopeptidase inhibition), pH 5, 37°C) [Sosic 2013]; 0.426 mM for ([(8-hydroxy-5-nitroquinolin-7-yl)methyl]amino)acetonitrile (substrate: 2-aminobenzoyl-Gly-Ile-Val-Arg-Ala-Lys(Dnp)-OH (exopeptidase inhibition), pH 6, 37°C) [Sosic 2013]; 0.000052 mM for (5S)-5-([N-[(benzyloxy)carbonyl]-L-phenylalanyl]amino)-7-[(2,6-dimethylbenzoyl)oxy]-6-oxoheptan-1-aminium trifluoroacetate (pH 6, 37°C) [Edem 2014]; 0.00008 mM for (5S)-5-([N-[(benzyloxy)carbonyl]-L-phenylalany]amino)-6-oxo-7-[(2,4,6-trimethylbenzoyl)oxy]heptan-1-aminium trifluoroacetate (pH 6, 37°C) [Edem 2014]; 0.00012 mM for N-alpha-[(benzyloxy)carbonyl]-N-[(3S)-1-[(2,6-dimethylbenzoyl)oxy]-7-[(6-[(2Z)-2-[(2E,4E)-5-(1-ethyl-3,3-dimethyl-5-sulfo-3H-indolium-2-yl)penta-2,4-dien-1-ylidene]-3,3-dimethyl-5-sulfo-2,3-dihydro-1H-indol-1-yl]hexanoyl)amino]-2-oxoheptan-3-yl]-L-phenylalaninamide (pH 6, 37°C) [Edem 2014]; 0.000181 mM for (S)-20-[(S)-2-([(benzyloxy)carbonyl]amino)-3-phenylpropanamido]-1-(4-iodophenyl)-1,14,21-trioxo-5,8,11-trioxa-2,15-diazadocosan-22-yl 2,4,6-trimethylbenzoate (pH 6, 37°C) [Edem 2014]; 0.00035 mM for (S)-18-[(S)-2-([(benzyloxy)carbonyl]amino)-3-phenylpropanamido]-1-(4-iodo-1H-1,2,3-triazol-1-yl)-12,19-dioxo-3,6,9-trioxa-13-azaicosan-20-yl 2,4,6-trimethylbenzoate (pH 6, 37°C) [Edem 2014]
Ki in Homo sapiens: 0.00037 mM for (S)-20-[(S)-2-([(benzyloxy)carbonyl]amino)-3-phenylpropanamido]-1-(3-iodophenyl)-1,14,21-trioxo-5,8,11-trioxa-2,15-diazadocosan-22-yl 2,4,6-trimethylbenzoate (pH 6, 37°C) [Edem 2014]; 0.001 mM for (S)-3-[(S)-2-([(benzyloxy)carbonyl]amino)-3-phenylpropanamido]-7-[6-(4-iodo-1H-1,2,3-triazol-1-yl)hexanamido]-2-oxoheptyl 2,4,6-trimethylbenzoate (pH 6, 37°C) [Edem 2014]; 0.002 mM for (S)-3-[(S)-2-([(benzyloxy)carbonyl]amino)-3-phenylpropanamido]-7-(3-iodobenzamido)-2-oxoheptyl 2,4,6-trimethylbenzoate (pH 6, 37°C) [Edem 2014]; 0.035 mM for N-benzyl-N-(cyanomethyl)-8-hydroxy-5,7-dinitroquinoline-2-carboxamide (substrate: 2-aminobenzoy-Gly-Ile-Val-Arg-Ala-Lys(Dnp)-OH, exopeptidase activity, pH and temperature not specified in the publication) [Sosic 2018]; 0.118 mM for 4-methoxy-3-(3-methoxypropoxy)-1-(5-nitroquinolin-8-yl)pyridin-1-ium (substrate: 2-aminobenzoy-Gly-Ile-Val-Arg-Ala-Lys(Dnp)-OH, exopeptidase activity, pH and temperature not specified in the publication) [Sosic 2018]; 0.128 mM for N-(cyanomethyl)-8-hydroxy-5-nitroquinoline-7-carboxamide (substrate: 2-aminobenzoy-Gly-Ile-Val-Arg-Ala-Lys(Dnp)-OH, exopeptidase activity, pH and temperature not specified in the publication) [Sosic 2018]; 0.142 mM for 8-hydroxy-5-nitroquinoline-2-carbonitrile (substrate: benzyloxycarbonyl-Arg-Arg-AMC, endopeptidase activity, pH and temperature not specified in the publication) [Sosic 2018]; 0.156 mM for N-benzyl-N-(cyanomethyl)-8-hydroxy-5-nitroquinoline-2-carboxamide (substrate: 2-aminobenzoy-Gly-Ile-Val-Arg-Ala-Lys(Dnp)-OH, exopeptidase activity, pH and temperature not specified in the publication) [Sosic 2018]; 0.16 mM for N-(cyanomethyl)-8-hydroxy-5,7-dinitroquinoline-2-carboxamide (substrate: benzyloxycarbonyl-Arg-Arg-AMC, endopeptidase activity, pH and temperature not specified in the publication) [Sosic 2018]; 0.181 mM for 2-methyl-5-nitroquinolin-8-ol (substrate: benzyloxycarbonyl-Arg-Arg-AMC, endopeptidase activity, pH and temperature not specified in the publication) [Sosic 2018]; 0.182 mM for N-benzyl-N-(cyanomethyl)-8-hydroxy-5-nitroquinoline-7-carboxamide (substrate: benzyloxycarbonyl-Arg-Arg-AMC, endopeptidase activity, pH and temperature not specified in the publication) [Sosic 2018]; 0.185 mM for N-benzyl-N-(cyanomethyl)-8-hydroxy-5-nitroquinoline-7-carboxamide (substrate: 2-aminobenzoy-Gly-Ile-Val-Arg-Ala-Lys(Dnp)-OH, exopeptidase activity, pH and temperature not specified in the publication) [Sosic 2018]; 0.185 mM for N-(1-cyanocyclopropyl)-8-hydroxy-5-nitroquinoline-7-carboxamide (substrate: 2-aminobenzoy-Gly-Ile-Val-Arg-Ala-Lys(Dnp)-OH, exopeptidase activity, pH and temperature not specified in the publication) [Sosic 2018]
Ki in Homo sapiens: 0.19 mM for N-(cyanomethyl)-5-nitroquinoline-8-carboxamide (substrate: 2-aminobenzoy-Gly-Ile-Val-Arg-Ala-Lys(Dnp)-OH, exopeptidase activity, pH and temperature not specified in the publication) [Sosic 2018]; 0.201 mM for N-(cyanomethyl)-8-hydroxy-5,7-dinitroquinoline-2-carboxamide (substrate: 2-aminobenzoy-Gly-Ile-Val-Arg-Ala-Lys(Dnp)-OH, exopeptidase activity, pH and temperature not specified in the publication) [Sosic 2018]; 0.214 mM for 8-hydroxy-5-nitroquinoline-2-carbonitrile (substrate: 2-aminobenzoy-Gly-Ile-Val-Arg-Ala-Lys(Dnp)-OH, exopeptidase activity, pH and temperature not specified in the publication) [Sosic 2018]; 0.24 mM for N-(cyanomethyl)-5-nitroquinoline-8-carboxamide (substrate: benzyloxycarbonyl-Arg-Arg-AMC, endopeptidase activity, pH and temperature not specified in the publication) [Sosic 2018]; 0.323 mM for 4-methoxy-3-(3-methoxypropoxy)-1-(5-nitroquinolin-8-yl)pyridin-1-ium (substrate: benzyloxycarbonyl-Arg-Arg-AMC, endopeptidase activity, pH and temperature not specified in the publication) [Sosic 2018]; 0.469 mM for 2-methyl-5-nitroquinolin-8-ol (substrate: 2-aminobenzoy-Gly-Ile-Val-Arg-Ala-Lys(Dnp)-OH, exopeptidase activity, pH and temperature not specified in the publication) [Sosic 2018]

References:
[Buttle 1988] Buttle, D.J.; Bonner, B.C.; Burnett, D.; Barrett, A.J. A catalytically active high-Mr form of human cathepsin B from sputum (1988), Biochem. J., 254, 693-699.
[Schaschke 2002] Schaschke, N.; Deluca, D.; Assfalg-Machleidt, I.; Hohneke, C.; Sommerhoff, C.P.; Machleidt, W. Epoxysuccinyl peptide-derived cathepsin B inhibitors: modulating membrane permeability by conjugation with the C-terminal heptapeptide segment of penetratin (2002), Biol. Chem., 383, 849-852.
[Wieczerzak 2005] Wieczerzak, E.; Jankowska, E.; Rodziewicz-Motowidlo, S.; Gieldon, A.; Lagiewka, J.; Grzonka, Z.; Abrahamson, M.; Grubb, A.; Broemme, D. Novel azapeptide inhibitors of cathepsins B and K. Structural background to increased specificity for cathepsin B (2005), J. Pept. Res., 66 Suppl 1, 1-11.
[Hoang 2008a] Hoang, V.L.; Li, Y.; Kim, S.K. Cathepsin B inhibitory activities of phthalates isolated from a marine Pseudomonas strain (2008), Bioorg. Med. Chem. Lett., 18, 2083-2088.
[Caglic 2009] Caglic, D.; Kosec, G.; Bojic, L.; Reinheckel, T.; Turk, V.; Turk, B. Murine and human cathepsin B exhibit similar properties: possible implications for drug discovery (2009), Biol. Chem., 390, 175-179.
[Schenker 2008] Schenker, P.; Alfarano, P.; Kolb, P.; Caflisch, A.; Baici, A. A double-headed cathepsin B inhibitor devoid of warhead (2008), Protein Sci., 17, 2145-2155.
[Cunha 2009] Cunha, R.L.; Gouvea, I.E.; Feitosa, G.P.; Alves, M.F.; Broemme, D.; Comasseto, J.V.; Tersariol, I.L.; Juliano, L. Irreversible inhibition of human cathepsins B, L, S and K by hypervalent tellurium compounds (2009), Biol. Chem., 390, 1205-1212.
[Li 2009b] Li, J.; Petrassi, H.; Tumanut, C.; Masick, B.; Trussell, C.; Harris, J. Substrate optimization for monitoring cathepsin C activity in live cells (2009), Bioorg. Med. Chem., 17, 1064-1070.
[Beckham 2009] Beckham, S.A.; Piedrafita, D.; Phillips, C.I.; Samarawickrema, N.; Law, R.H.; Smooker, P.M.; Quinsey, N.S.; Irving, J.A.; Greenwood, D.; Verhelst, S.H.; Bogyo, M.; Turk, B.; Coetzer, T.H.; Wijeyewickrema, L.C.; Spithill, T.W.; Pike, R.N. A major cathepsin B protease from the liver fluke Fasciola hepatica has atypical active site features and a potential role in the digestive tract of newly excysted juvenile parasites (2009), Int. J. Biochem. Cell Biol., 41, 1601-1612.
[Kolwijck 2010b] Kolwijck, E.; Massuger, L.F.; Thomas, C.M.; Span, P.N.; Krasovec, M.; Kos, J.; Sweep, F.C. Cathepsins B, L and cystatin C in cyst fluid of ovarian tumors (2010), J. Cancer Res. Clin. Oncol., 136, 771-778.
[Duncan 2009] Duncan, J.A.; Gao, X.; Huang, M.T.; OConnor, B.P.; Thomas, C.E.; Willingham, S.B.; Bergstralh, D.T.; Jarvis, G.A.; Sparling, P.F.; Ting, J.P. Neisseria gonorrhoeae activates the proteinase cathepsin B to mediate the signaling activities of the NLRP3 and ASC-containing inflammasome (2009), J. Immunol., 182, 6460-6469.
[Zhou 2010] Zhou, Z.; Wang, Y.; Bryant, S.H. QSAR models for predicting cathepsin B inhibition by small molecules - continuous and binary QSAR models to classify cathepsin B inhibition activities of small molecules (2010), J. Mol. Graph. Model., 28, 714-727.
[Puissant 2010] Puissant, A.; Colosetti, P.; Robert, G.; Cassuto, J.P.; Raynaud, S.; Auberger, P. Cathepsin B release after imatinib-mediated lysosomal membrane permeabilization triggers BCR-ABL cleavage and elimination of chronic myelogenous leukemia cells (2010), Leukemia, 24, 115-124.
[Joy 2010] Joy, B.; Sivadasan, R.; Abraham T, E.; John, M.; Sobhan, P.K.; Seervi, M.; Santhoshkumar, T.R. Lysosomal destabilization and cathepsin B contributes for cytochrome c release and caspase activation in embelin-induced apoptosis (2010), Mol. Carcinog., 49, 324-336.
[Gole 2009] Gole, B.; Duran Alonso, M.B.; Dolenc, V.; Lah, T. Post-translational regulation of cathepsin B, but not of other cysteine cathepsins, contributes to increased glioblastoma cell invasiveness in vitro (2009), Pathol. Oncol. Res., 15, 711-723.
[Murata 2010] Murata, R.M.; Yatsuda, R.; dos Santos, M.H.; Kohn, L.K.; Martins, F.T.; Nagem, T.J.; Alencar, S.M.; de Carvalho, J.E.; Rosalen, P.L. Antiproliferative effect of benzophenones and their influence on cathepsin activity (2010), Phytother. Res., 24, 379-383.
[Bien 2010] Bien, S.; Rimmbach, C.; Neumann, H.; Niessen, J.; Reimer, E.; Ritter, C.A.; Rosskopf, D.; Cinatl, J.; Michaelis, M.; Schroeder, H.W.; Kroemer, H.K. Doxorubicin-induced cell death requires cathepsin B in HeLa cells (2010), Biochem. Pharmacol., 80, 1466-1477.
[Valadares 2010] Valadares, N.F.; Dellamano, M.; Soares-Costa, A.; Henrique-Silva, F.; Garratt, R.C. Molecular determinants of improved cathepsin B inhibition by new cystatins obtained by DNA shuffling (2010), BMC Struct. Biol., 10, 30.
[Asai 2011] Asai, M.; Yagishita, S.; Iwata, N.; Saido, T.C.; Ishiura, S.; Maruyama, K. An alternative metabolic pathway of amyloid precursor protein C-terminal fragments via cathepsin B in a human neuroglioma model (2011), FASEB J., 25, 3720-3730.
[Wisastra 2011] Wisastra, R.; Ghizzoni, M.; Maarsingh, H.; Minnaard, A.J.; Haisma, H.J.; Dekker, F.J. Isothiazolones; thiol-reactive inhibitors of cysteine protease cathepsin B and histone acetyltransferase PCAF (2011), Org. Biomol. Chem., 9, 1817-1822.
[Gogiel 2012] Gogiel, T.; Galewska, Z.; Romanowicz, L. Differential distribution of cathepsin B in human umbilical cord tissues (2012), Acta Biochim. Pol., 59, 679-684.
[Morchang 2013] Morchang, A.; Panaampon, J.; Suttitheptumrong, A.; Yasamut, U.; Noisakran, S.; Yenchitsomanus, P.T.; Limjindaporn, T. Role of cathepsin B in dengue virus-mediated apoptosis (2013), Biochem. Biophys. Res. Commun., 438, 20-25.
[Sosic 2013] Sosic, I.; Mirkovic, B.; Arenz, K.; Stefane, B.; Kos, J.; Gobec, S. Development of new cathepsin B inhibitors: combining bioisosteric replacements and structure-based design to explore the structure-activity relationships of nitroxoline derivatives (2013), J. Med. Chem., 56, 521-533.
[Edem 2014] Edem, P.E.; Czorny, S.; Valliant, J.F. Synthesis and evaluation of radioiodinated acyloxymethyl ketones as activity-based probes for cathepsin B (2014), J. Med. Chem., 57, 9564-9577.
[Bian 2015] Bian, B.; Mongrain, S.; Cagnol, S.; Langlois, M.; Boulanger, J.; Bernatchez, G.; Carrier, J.; Boudreau, F.; Rivard, N. Cathepsin B promotes colorectal tumorigenesis, cell invasion, and metastasis (2015), Mol. Carcinog., 55, 671-687.
[Zhang 2017] Zhang, X.; Yang, X.; Wang, H.; Li, S.; Guo, K.; Jiang, D.; Xiao, J.; Liang, D. Design, synthesis, and structure-activity relationship study of epoxysuccinyl-peptide derivatives as cathepsin B inhibitors (2017), Biol. Pharm. Bull., 40, 1240-1246 .
[Schmitz 2019] Schmitz, J.; Gilberg, E.; Loeser, R.; Bajorath, J.; Bartz, U.; Guetschow, M. Cathepsin B Active site mapping with peptidic substrates and inhibitors (2019), Bioorg. Med. Chem., 27, 1-15 .
[Sosic 2018] Sosic, I.; Mitrovic, A.; Curic, H.; Knez, D.; Brodnik Zugelj, H.; Stefane, B.; Kos, J.; Gobec, S. Cathepsin B inhibitors Further exploration of the nitroxoline core (2018), Bioorg. Med. Chem. Lett., 28, 1239-1247 .
[Mijanovic 2019] Mijanovic, O.; Brankovic, A.; Panin, A.N.; Savchuk, S.; Timashev, P.; Ulasov, I.; Lesniak, M.S. Cathepsin B A sellsword of cancer progression (2019), Cancer Lett., 449, 207-214 .
[Ramalho 2015] Ramalho, S.D.; de Sousa, L.R.; Burger, M.C.; Lima, M.I.; da Silva, M.F.; Fernandes, J.B.; Vieira, P.C. Evaluation of flavonols and derivatives as human cathepsin B inhibitor (2015), Nat. Prod. Res., 29, 2212-2214 .